Text mining of the figure suggests these Caenorhabditis elegans genes: daf-2, sir-2.1, hcf-1, daf-16
Text mining of the figure suggests these Homo sapiens genes: SIRT1, GADD45A, IGFBP1
Text mining of the figure suggests these Mus musculus genes: Sirt1, fa, Gadd45a, Igfbp1

Caption: We propose that C. elegans HCF-1 and SIR-2.1 coordinate to fine-tune the transcriptional activity of DAF-16 on a distinct subset of potential target genes. DAF-16 target genes responsive to the hcf-1/sir-2.1 pathway largely overlap with a small subset of IIS-regulated genes, and are specialized in longevity determination, cellular defense, and lipid/fatty acid/amino acid homeostasis. HCF-1 likely represses DAF-16 by forming a complex with SIR-2.1 and 14-3-3, and antagonizing their abilities to stimulate DAF-16. This functional relationship is highly conserved as mammalian HCF proteins also repress the expression of multiple FOXO/SIRT1 target genes and reside in protein complexes with SIRT1 and FOXO3. Our results highlight HCF proteins to be key components of the regulatory network linking SIR-2.1/SIRT1 and DAF-16/FOXO in diverse organisms.
Paper: The Evolutionarily Conserved Longevity Determinants HCF-1 and SIR-2.1/SIRT1 Collaborate to Regulate DAF-16/FOXO. Gizem Rizki, et al. PLoS Genet. 2011 Sep;7(9):e1002235. PMC3164695, F7
Pathway figure: The Evolutionarily Conserved Longevity Determinants HCF-1 and SIR-2.1/SIRT1 Collaborate to Regulate DAF-16/FOXO
